DHX57: innate immunity interactions
Curated in InnateDB. Organism: Homo sapiens.

ZNF707 interacts with DHX57 (physical association). anti tag coimmunoprecipitation, epithelial cell, embryonic kidney cell line, PMID 26186194